Protoporphyrin-IX biosynthesis in Acinetobacter baumannii (strain AB307-0294)

Class: Porphyrin-containing compound metabolism

Sub-pathway: 5-aminolevulinate from L-glutamyl-tRNA(Glu)
Step 1 of 2: Glutamyl-tRNA reductase, gene hemA (ABBFA_002775), UniProt B7GYQ4, EC 1.2.1.70
  (S)-4-amino-5-oxopentanoate + tRNA(Glu) + NADP(+) = L-glutamyl-tRNA(Glu) + NADPH + H(+) [RHEA:12344]
  Function: Catalyzes the NADPH-dependent reduction of glutamyl-tRNA(Glu) to glutamate 1-semialdehyde (GSA).
  Evidence for the pathway: by sequence model
Step 2 of 2: Glutamate-1-semialdehyde 2,1-aminomutase, gene hemL (ABBFA_000992), UniProt B7GYZ5, EC 5.4.3.8
  (S)-4-amino-5-oxopentanoate = 5-aminolevulinate [RHEA:14265]
  Cofactors: pyridoxal 5'-phosphate
  Location: Cytoplasm
  Evidence for the pathway: by sequence model

Sub-pathway: coproporphyrinogen-III from 5-aminolevulinate
Step 4 of 4: Uroporphyrinogen decarboxylase, gene hemE (ABBFA_001072), UniProt B7GZK6, EC 4.1.1.37
  uroporphyrinogen III + 4 H(+) = coproporphyrinogen III + 4 CO2 [RHEA:19865]
  Location: Cytoplasm
  Evidence for the pathway: by sequence model
